# arginine vasopressin receptor 2
KEGG ortholog K04228
Symbol: AVPR2

Pathways:
  Phospholipase D signaling pathway (map04072)
  Neuroactive ligand-receptor interaction (map04080)
  Hormone signaling (map04081)
  Vasopressin-regulated water reabsorption (map04962)

Diseases:
  Congenital nephrogenic diabetes insipidus (H00252)
  Nephrogenic syndrome of inappropriate antidiuresis (H01294)
  Syndrome of inappropriate antidiuretic hormone secretion (H01682)
  Disorders of antidiuretic hormone (ADH) secretion (H01683)

Functional classification:
  KEGG Orthology (KO) > Brite Hierarchies > Protein families: signaling and cellular processes > G protein-coupled receptors
  G protein-coupled receptors > Rhodopsin family > Peptide > Vasopressin

Genes in model organisms:
  Homo sapiens (human): AVPR2
  Mus musculus (house mouse): Avpr2
  Rattus norvegicus (rat): Avpr2
  Danio rerio (zebrafish): avpr2l, avpr2aa, avpr2ab, avpr2b.1

Cross-references:
  GO: 0005000
  TC: 9.A.14.10.3

References:
  Boselt I et al. Involvement of the V2 vasopressin receptor in adaptation to limited water supply. PLoS One 4:e5573 (2009) doi:10.1371/journal.pone.0005573
